# Acalabrutinib
KEGG drug group DG03089

[Class]
* Antineoplastic
* DG01918  Tyrosine kinase inhibitor
* DG02022  BTK inhibitor
* Metabolizing enzyme substrate
* DG01633  CYP3A/CYP3A4 substrate

[Members]
* D10893  Acalabrutinib (JAN/USAN/INN)  <JP/US>
* D11720  Acalabrutinib maleate (USAN)
* D12704  Acalabrutinib maleate hydrate (JAN)  <JP/US>

[Comment]
* ATC code: L01EL02
